Pathway: pentose phosphate pathway
Organism: Desulforudis audaxviator (strain MP104C)

Class: Carbohydrate degradation

Sub-pathway: D-glyceraldehyde 3-phosphate and beta-D-fructose 6-phosphate from D-ribose 5-phosphate and D-xylulose 5-phosphate (non-oxidative stage)
Step 2 of 3: Transaldolase, gene tal (Daud_2174), UniProt B1I6H9, EC 2.2.1.2
  D-sedoheptulose 7-phosphate + D-glyceraldehyde 3-phosphate = D-erythrose 4-phosphate + beta-D-fructose 6-phosphate [RHEA:17053]
  Location: Cytoplasm
  Evidence for the pathway: by sequence model
